romiplostim
Mus musculus, Comparative Toxicogenomics Database, MeSH C488777

Romiplostim results in increased activity of protein:
- Mpl (PMID 33122006)

Interactions in context:
- romiplostim inhibits the reaction [Monocrotaline results in decreased expression of FLT4 mRNA] (PMID 33122006)
- romiplostim inhibits the reaction [Monocrotaline results in decreased expression of KDR mRNA] (PMID 33122006)
- romiplostim inhibits the reaction [Monocrotaline results in increased expression of MMP9 mRNA] (PMID 33122006)
- romiplostim inhibits the reaction [Monocrotaline results in decreased expression of PECAM1 mRNA] (PMID 33122006)

Effects on cell and tissue processes:
- romiplostim inhibits the reaction [Monocrotaline results in increased negative regulation of platelet formation], in Blood (PMID 33122006)
- romiplostim promotes the reaction [Monocrotaline results in increased positive regulation of platelet activation], in Liver (PMID 33122006)
- romiplostim results in increased positive regulation of platelet formation, in Blood (PMID 33122006)
